Relations of Homo sapiens LRRC3C in Comparative Toxicogenomics Database, through Pathway Commons

LRRC3C is affected by 2-palmitoylglycerol [PMID 37199045]; propanal [PMID 26079696].